# Minocycline
KEGG drug group DG00009

## Class
* Antibacterial
* DG01197  Tetracycline antibiotic

## Members
* D05045  Minocycline (USAN/INN)
* D00850  Minocycline hydrochloride (JP18/USP)  <JP/US>

## Comment
* ATC code: A01AB23 D10AF07 J01AA08
